Organism: Escherichia coli K-12 MG1655
General function: cellular response to DNA damage stimulus
Specific function: Involved in the storage or transport of lipids necessary for membrane maintenance under stressful conditions. Displays a binding preference for lysophospholipids.

Gene Ontology
Function: cell outer membrane; cellular response to DNA damage stimulus; lipid binding; transporter activity

Protein: Outer membrane lipoprotein Blc (blc, b4149, UniProt P0A901)